Pathway figure: Systems and synthetic biology approaches in understanding biological oscillators
Paper: Systems and synthetic biology approaches in understanding biological oscillators. Zhengda Li, et al. Quant Biol. 2018 Mar;6(1):1-14. PMC5987207
Candidate Homo sapiens genes, from OCR of the figure and alias matching: ANAPC16, CDC16, CDC27, CDC26, ANAPC13, ANAPC15, YWHAQ, APC, SIRT7, SIRT6, ANAPC7, CD9, CDC25B, ANAPC11, HDAC7, MAPK8, ANAPC2, ANAPC4, ANAPC10, HDAC1, HDAC2, SIRT2, SIRT5, SIRT4, MAL, MALL, MAPK14, MAPK1, MAPK3, CCNH, MAPK11, ANAPC5, MAPK10, MAPK13, ANAPC1, CDC23, MCM9, MCM2, MCM3, MCM4, CDC25C, CDC25A, HDAC3, MAPK9, SIRT1, RBL1, SERPINA2, SLC50A1, WEE1, HDAC10, HDAC6, HDAC8, HDAC11, HDAC4, MCM7, HDAC9, SIRT3, MCMDC2, HDAC5, MAPK12, MCM6, MCM8, MCM5

Caption: (A) Left: The cell cycle pathway diagram of Xenopus laevis adopted from Kyoto Encyclopedia of Genes and Genomes (KEGG) database. Right: A simplified version of Xenopus early embryonic cell cycle circuitry that contains only the most essential components [,]. (B) Examples of biological oscillators and their network structures. From top to bottom: calcium spikes in cardiomyocytes [,], embryonic cell cycles in Xenopus [,], segmentation clock in Zebrafish [,], and circadian clock in Mammals [], action potential in neuron [], p38 oscillations in HeLa cells [], NF-kB spikes in fibroblasts [], p53 oscillation in human cell lines []. Their periods span orders of magnitude.
